MNXR172389: reaction in the MetaNetX namespace

Reaction: cidofovir anhydrous (MNXM736628) [side 1] = cidofovir anhydrous (MNXM736628) [side 2]
Mass and charge balanced. Transport between compartments.

The same reaction in each source database:
- SABIO-RK 14535: Cidofovir [inside] <=> Cidofovir [outside]
